Causal activity model. Organism: Danio rerio.

1. heme transmembrane transporter activity, enabled by slc48a1a [direct assay: PMID 30248094]
2. heme transmembrane transporter activity, enabled by slc48a1b [direct assay: PMID 30248094]
Other statements:
- slc48a1a (located in lysosome) [direct assay: PMID 30248094]
- slc48a1b (located in lysosome) [direct assay: PMID 30248094]

Gene products: slc48a1a, slc48a1b

Model: ZDB-PUB-180925-9 heme-iron recycling